MNXR108889: S-adenosyl-L-methionine:Nalpha,Nalpha-dimethyl-L-histidine Nalpha-methyltransferase

Reaction: S-adenosyl-L-homocysteine + H(+) + hercynine = S-adenosyl-L-methionine + N(alpha),N(alpha)-dimethyl-L-histidine
Mass and charge balanced.
Compounds:
- S-adenosyl-L-homocysteine (MNXM1102167; chebi:57856), C14H20N6O5S, charge 0, SMILES NC1=NC=NC2=C1N=CN2[C@@H]1O[C@H](CSCC[C@H]([NH3+])C(=O)[O-])[C@@H](O)[C@H]1O
- H(+) (MNXM1; mnx:PROTON), H, charge 1, SMILES [H+]
- hercynine (MNXM2541; chebi:15781), C9H15N3O2, charge 0, SMILES C[N+](C)(C)[C@@H](CC1=CNC=N1)C(=O)[O-]
- S-adenosyl-L-methionine (MNXM1363767; chebi:59789), C15H23N6O5S, charge 1, SMILES C[S+](CC[C@H]([NH3+])C(=O)[O-])C[C@H]1O[C@@H](N2C=NC3=C2N=CN=C3N)[C@H](O)[C@@H]1O
- N(alpha),N(alpha)-dimethyl-L-histidine (MNXM3662; chebi:57610), C8H13N3O2, charge 0, SMILES C[NH+](C)[C@@H](CC1=CNC=N1)C(=O)[O-]
EC numbers: 2.1.1.44 (L-histidine N(alpha)-methyltransferase)

The same reaction in each source database:
- KEGG R04436 (S-adenosyl-L-methionine:Nalpha,Nalpha-dimethyl-L-histidine Nalpha-methyltransferase): S-Adenosyl-L-methionine + N,N-Dimethylhistidine <=> S-Adenosyl-L-homocysteine + Hercynine
- MetaCyc 2.1.1.44-RXN: S-adenosyl-L-methionine + Nalpha,Nalpha-dimethyl-L-histidine => hercynine + S-adenosyl-L-homocysteine + H+
- Rhea 11104: N(alpha),N(alpha)-dimethyl-L-histidine + S-adenosyl-L-methionine = hercynine + S-adenosyl-L-homocysteine + H(+)
- ModelSEED rxn03065 (S-Adenosyl-L-methionine:Nalpha,Nalpha-dimethyl-L-histidine Nalpha-methyltransferase; Nalpha-methyltransferase; R04436; S-Adenosyl-L-methionine:Nalpha,Nalpha-dimethyl-L-histidine; S-adenosyl-L-methionine:Nalpha,Nalpha-dimethyl-L-histidine Nalpha-methyltransferase; S-adenosyl-L-methionine:alpha-N,alpha-N-dimethyl-L-histidine alpha-N-methyltransferase; dimethylhistidine N-methyltransferase; dimethylhistidine methyltransferase; histidine-alpha-N-methyltransferase): S-Adenosyl-L-methionine + Nalpha,Nalpha-Dimethyl-L-histidine = S-Adenosyl-homocysteine + H+ + Hercynine
